# Solute carrier family 15 member 2 (gene SLC15A2, UniProt B0S6T2, HMDBP13974); also called Peptide transporter 2, PEPT2

Organism: Danio rerio
Specific function: Proton-coupled amino-acid transporter that transports oligopeptides of 2 to 4 amino acids with a preference for dipeptides.
Domains: PTR2 (PF00854)

## Gene Ontology
Biological process: response to yeast; protein transport; dipeptide import across plasma membrane; peptidoglycan transport; regulation of nucleotide-binding oligomerization domain containing signaling pathway; innate immune response
Cellular component: integral to plasma membrane
Molecular function: symporter activity; dipeptide transmembrane transporter activity

## References
PMID 23594743, PMID 16317081